A biosynthetic gene cluster
Organism: Streptomyces sp. AJS327 (NCBI taxon 2545265)
Biosynthetic class: PKS
Locus: SKBR01000004.1, positions 347100-382500. Evidence linking the locus to the compound: Enzymatic assays
Annotation: completeness unknown, quality questionable.

Genes, in cluster order
- E0L36_23525 (MBA0053724.1): hypothetical protein
- E0L36_23530 (MBA0053725.1): thioesterase. predicted role: biosynthetic, additional; domain order Thioesterase
- E0L36_23535 (MBA0053726.1): acyl carrier protein. predicted role: biosynthetic, additional; domain order PP-binding
- E0L36_23540 (MBA0053727.1): 4'-phosphopantetheinyl transferase superfamily protein. predicted role: biosynthetic, additional; domain order ACPS
- E0L36_23545 (MBA0053728.1): cation/H(+) antiporter. predicted role: transport
- E0L36_23550 (MBA0053729.1): acyl-CoA dehydrogenase. predicted role: biosynthetic, additional; domains Acyl-CoA_dh_N, Acyl-CoA_dh_M, Acyl-CoA_dh_1
- E0L36_23555 (MBA0053730.1): D-alanine--poly(phosphoribitol) ligase. predicted role: biosynthetic, additional; domain order AMP-binding
- E0L36_23560 (MBA0053731.1): response regulator transcription factor. predicted role: regulatory
- E0L36_23565 (MBA0053732.1): TetR/AcrR family transcriptional regulator. predicted role: regulatory
- E0L36_23570 (MBA0053733.1): ABC transporter permease. predicted role: transport
- E0L36_23575 (MBA0053734.1): ABC transporter ATP-binding protein. predicted role: transport
- E0L36_23580 (MBA0053735.1): beta-ketoacyl-[acyl-carrier-protein] synthase family protein. predicted role: biosynthetic, additional; domain order PKS_KS(Iterative-KS)
- E0L36_23585 (MBA0053736.1): acyl carrier protein. predicted role: biosynthetic, additional; domain order PP-binding
- E0L36_23590 (MBA0053737.1): FAD-binding oxidoreductase. predicted role: biosynthetic, additional
- E0L36_23595 (MBA0053738.1): hypothetical protein. predicted role: biosynthetic, additional; domains Trp_halogenase
- E0L36_23600 (MBA0053739.1): acyltransferase domain-containing protein. predicted role: biosynthetic; domain order PKS_KS(Hybrid-KS) - PKS_AT - PP-binding - TD
- E0L36_23605 (MBA0053740.1): acyltransferase domain-containing protein. predicted role: biosynthetic; domain order PKS_KS(Hybrid-KS) - PKS_AT - ACP - PKS_KS(Hybrid-KS) - PKS_AT - PKS_DH - PKS_KR - PKS_PP
- E0L36_23610 (MBA0053741.1): NAD(P)/FAD-dependent oxidoreductase. predicted role: biosynthetic, additional; domains Trp_halogenase
- E0L36_23615 (MBA0053742.1): zinc-binding alcohol dehydrogenase family protein. predicted role: biosynthetic, additional
- fabI (E0L36_23620, MBA0053743.1): enoyl-[acyl-carrier-protein] reductase FabI. predicted role: biosynthetic, additional; domains adh_short_C2; EC 1.3.1.9
- E0L36_23625 (MBA0053744.1): hypothetical protein
- E0L36_23630 (MBA0053745.1): MarR family transcriptional regulator. predicted role: regulatory

References: PMID 33656337, doi:10.1021/jacs.0c12415

This cluster makes tetrachlorizine (MIBiG BGC0002096).

Compounds
- tetrachlorizine: SMILES O=C(/C=C/C1=C(O)C=CC(C(=O)C2=CC(Cl)=C(Cl)[NH]2)=C1O)C1=CC(Cl)=C(Cl)[NH]1; database ids npatlas:NPA033165